SAMD1 (sterile alpha motif domain containing 1)
Homo sapiens, CollecTRI2

Regulator class: candidate transcription cofactor
Content: signed links from curated resources and from text mining of abstracts (ExTRI2); counts in brackets are statements of an increase or a decrease

Repressed targets (4):
- FOSL2 (FOS like 2, AP-1 transcription factor subunit): ExTRI2; PMID 35453756
- IRF1 (interferon regulatory factor 1): ExTRI2; PMID 35453756
- PIK3IP1 (phosphoinositide-3-kinase interacting protein 1): ExTRI2; PMID 35453756
- STAT2 (signal transducer and activator of transcription 2): ExTRI2; PMID 35453756
